Histone-lysine N-methyltransferase EHMT2 (gene EHMT2, UniProt Q96KQ7, HMDBP00419, locus 6p21.31); also called Euchromatic histone-lysine N-methyltransferase 2, H3-K9-HMTase 3, HLA-B-associated transcript 8, Histone H3-K9 methyltransferase 3, Lysine N-methyltransferase 1C, Protein G9a

Organism: Homo sapiens
EC: 2.1.1.-, 2.1.1.367
Location: Nucleus; Chromosome
General function: Involved in zinc ion binding
Specific function: Histone methyltransferase that specifically mono- and dimethylates 'Lys-9' of histone H3 (H3K9me1 and H3K9me2, respectively) in euchromatin. H3K9me represents a specific tag for epigenetic transcriptional repression by recruiting HP1 proteins to methylated histones. Also mediates monomethylation of 'Lys-56' of histone H3 (H3K56me1) in G1 phase, leading to promote interaction between histone H3 and PCNA and regulating DNA replication. Also weakly methylates 'Lys-27' of histone H3 (H3K27me). Also required for DNA methylation, the histone methyltransferase activity is not required for DNA methylation, suggesting that these 2 activities function independently. Probably targeted to histone H3 by different DNA-binding proteins like E2F6, MGA, MAX and/or DP1. May also methylate histone H1. In addition to the histone methyltransferase activity, also methylates non-histone proteins: mediates dimethylation of 'Lys-373' of p53/TP53. Also methylates CDYL, WIZ, ACIN1, DNMT1, HDAC1, ERCC6, KLF12 and itself.
Domains: Ank (PF00023), SET (PF00856), Pre-SET (PF05033)

Reactions:
S-Adenosylmethionine + L-lysine-[histone] = S-Adenosylhomocysteine + N(6)-methyl-L-lysine-[histone] (experimental data)
Protein lysine + S-Adenosylmethionine = Protein N6-methyl-L-lysine + S-Adenosylhomocysteine (experimental data; R03875)
S-Adenosylmethionine + Protein N6-methyl-L-lysine = S-Adenosylhomocysteine + Protein N6,N6-dimethyl-L-lysine (experimental data; R04866)
S-Adenosylmethionine + Protein N6,N6-dimethyl-L-lysine = S-Adenosylhomocysteine + Protein N6,N6,N6-trimethyl-L-lysine (experimental data; R04867)

Associated metabolites:
S-Adenosylmethionine; L-Lysine; S-Adenosylhomocysteine

Pathways:
Lysine degradation (map00310)

Gene Ontology:
Biological process: negative regulation of transcription from RNA polymerase II promoter; DNA methylation; spermatid development; DNA methylation on cytosine within a CG sequence; fertilization; peptidyl-lysine dimethylation; organ growth; pachytene; regulation of DNA replication; synaptonemal complex assembly
Cellular component: nucleus; chromosome
Component: organelle; membrane-bounded organelle; intracellular membrane-bounded organelle; nucleus
Function: ion binding; cation binding; metal ion binding; binding; catalytic activity; transition metal ion binding; zinc ion binding; transferase activity; transferase activity, transferring one-carbon groups; methyltransferase activity; protein methyltransferase activity; protein-lysine n-methyltransferase activity; histone-lysine n-methyltransferase activity
Molecular function: metal ion binding; zinc ion binding; histone methyltransferase activity (H3-K27 specific); histone methyltransferase activity (H3-K9 specific)
Process: cellular process; cellular component organization at cellular level; organelle organization; chromosome organization; chromatin organization; chromatin modification

References:
PMID 14574404, PMID 14702039, PMID 15489334, PMID 18669648, PMID 19690332, PMID 19413330, PMID 17525332, PMID 16964243, PMID 18220336, PMID 14656967, PMID 19007248, PMID 11707778, PMID 8457211, PMID 11316813, PMID 12004135, PMID 16688220, PMID 16702210